Alternate Carbon source in Escherichia coli W
Subsystem of iEC1364_W, a genome-scale metabolic model of Escherichia coli W. It holds 4 reactions and 6 genes.
The model file names no subsystems; reactions are grouped by the subsystem or pathway that their identifiers have in BiGG, VMH, KEGG or MetaCyc, so a group may be only a fragment of its pathway.

1. D Galactosamine transport via PEPPyr  periplasm
   D Galactosamine [periplasm] + Phosphoenolpyruvate [cytosol] → D Galactosamine 6 phosphate [cytosol] + Pyruvate [cytosol]
   Genes: agaF [ECW_m3404] and agaB [ECW_m3408] and agaC [ECW_m3409] and agaD [ECW_m3410]

2. N Acetyl D Galactosamine 6 phosphate isomerase, EC 5.3.1.-
   D Galactosamine 6 phosphate + H2O → Ammonium + D-Tagatose 6-phosphate  (cytosol)
   Genes: agaI [ECW_m3411]

3. D Galactosamine 6 phosphate isomerase
   N Acetyl D galactosamine 6 phosphate + H2O → D Galactosamine 6 phosphate + Ammonium  (cytosol)
   Genes: agaI [ECW_m3411]

4. Raffinose hydrolase, EC 3.2.1.26
   H2O + Raffinose → D-Fructose + Melibiose  (periplasm)
   Genes: cscA [ECW_m2596]

Genes: agaF, agaB, agaC, agaD, agaI, cscA